MNXR155113: CDP-diacylglycerol synthase(16:0/18:2(9Z,12Z))

Reaction: CDP-1,2-diacyl-sn-glycerol(16:0/18:2(9Z,12Z)) (MNXM1092656) + diphosphate (MNXM11) = 1-hexadecanoyl-2-9,12-octadecadienoyl-sn-glycerol-3-phosphate (MNXM1093527) + CTP (MNXM1103718)
Not balanced or not checked.
Compounds:
- CDP-1,2-diacyl-sn-glycerol(16:0/18:2(9Z,12Z)) (MNXM1092656; biggM:cdp12dgr160182n6)
- diphosphate (MNXM11; chebi:33019), HO7P2, charge -3, SMILES [H]OP(=O)([O-])OP(=O)([O-])[O-]
- 1-hexadecanoyl-2-9,12-octadecadienoyl-sn-glycerol-3-phosphate (MNXM1093527; biggM:pa160182n6)
- CTP (MNXM1103718; chebi:37563), C9H12N3O14P3, charge -4, SMILES NC1=NC(=O)N([C@@H]2O[C@H](COP(=O)([O-])OP(=O)([O-])OP(=O)([O-])[O-])[C@@H](O)[C@H]2O)C=C1

The same reaction in each source database:
- BiGG CDPDAGS_PALM_LNA_c (CDP-diacylglycerol synthase(16:0/18:2(9Z,12Z))): Diphosphate + CDP-1,2-diacyl-sn-glycerol(16:0/18:2(9Z,12Z)) = CTP C9H12N3O14P3 + H+ + 1-hexadecanoyl-2-9,12-octadecadienoyl-sn-glycerol-3-phosphate
